Polypeptide chain elongation in Rickettsia rickettsii (strain Iowa)

Class: Protein biosynthesis

Member: Elongation factor P, gene efp (RrIowa_0390), UniProt B0BWQ9
  Location: Cytoplasm
  Function: Involved in peptide bond synthesis. Stimulates efficient translation and peptide-bond synthesis on native or reconstituted 70S ribosomes in vitro. Probably functions indirectly by altering the affinity of the ribosome for aminoacyl-tRNA, thus increasing their reactivity as acceptors for peptidyl transferase.
  Evidence for the pathway: by sequence model
